Left side:
- (4S)-4-hydroxy-2-oxoglutarate [L-4-hydroxy-2-oxoglutarate(2−)]: CHEBI:71685; formula C5H4O6, charge -2; SMILES O=C([O-])C(=O)C[C@H](O)C(=O)[O-]
- N(6)-[(R)-lipoyl]-L-lysyl-[protein]: GENERIC:10474; reactive part N(6)-[(R)-lipoyl]-L-lysine residue (CHEBI:83099)
- H(+) [hydron]: CHEBI:15378; formula H, charge 1; SMILES [H+]
Right side:
- N(6)-[(R)-S(8)-((S)-malyl)dihydrolipoyl]-L-lysyl-[protein]: GENERIC:20774; reactive part N(6)-[(R)-S(8)-((S)-malyl)dihydrolipoyl]-L-lysine residue (CHEBI:235520)
- CO2 [carbon dioxide]: CHEBI:16526; formula CO2, charge 0; SMILES O=C=O
Reaction SMILES (left to right): O=C([O-])C(=O)C[C@H](O)C(=O)[O-].*N[C@@H](CCCCNC(=O)CCCC[C@@H]1CCSS1)C(*)=O.[H+]>>*N[C@@H](CCCCNC(=O)CCCC[C@@H](S)CCSC(=O)C[C@H](O)C(=O)[O-])C(*)=O.O=C=O
Status: approved, chemically balanced.

Literature: PMID:40108300, PMID:6381479

These participants make up RHEA:86323: (4S)-4-hydroxy-2-oxoglutarate + N(6)-[(R)-lipoyl]-L-lysyl-[protein] + H(+) = N(6)-[(R)-S(8)-((S)-malyl)dihydrolipoyl]-L-lysyl-[protein] + CO2
Comment: RHEA:86323 part of RHEA:86299
